MNXR193186: reaction in the MetaNetX namespace

Reaction: tricholomic acid + a reduced flavin + O2 = ibotenate + an oxidized flavin + 2 H2O
Not balanced or not checked.
EC numbers: 1.14.19

The same reaction in each source database:
- MetaCyc RXN-21516: tricholomate + dioxygen + a reduced [NADPH-hemoprotein reductase] => ibotenate + 2 H2O + an oxidized [NADPH-hemoprotein reductase]
